A mathematical model (Homo sapiens)

Compartments: compartment (size 1)

Species
- E: initial 0.00015; UniProt P12259 F5; UniProt P00742 F10
- E_M: initial 0; CHEBI:9574; UniProt P00742 F10; UniProt P12259 F5
- E_M1: initial 0; CHEBI:9574; UniProt P00742 F10; UniProt P12259 F5
- E_P1: initial 0; UniProt P00742 F10; UniProt P12259 F5; InterPro IPR003966
- E_P2: initial 0; CHEBI:9574; UniProt P00742 F10; UniProt P12259 F5
- E_P21: initial 0; CHEBI:9574; UniProt P00742 F10; UniProt P12259 F5
- E_P_1: initial 0; UniProt P00742 F10; UniProt P12259 F5; InterPro IPR003966
- E_P_2: initial 0; UniProt P00742 F10; UniProt P12259 F5
- M: initial 0; CHEBI:9574
- M1: initial 0; CHEBI:9574
- P: initial 1; InterPro IPR003966
- P2: initial 0; CHEBI:9574
- P21: initial 0; CHEBI:9574
- T: initial 0; CHEBI:9574

Reactions
1. r1: E + P <=> E_P_1
   rate = compartment * (k1 * E * P - j1 * E_P_1)
2. r10: P2 => P21
   rate = compartment * k10 * P2
3. r11: E + P21 <=> E_P21
   rate = compartment * (k7 * E * P21 - j7 * E_P21)
4. r12: E + P2 <=> E_P2
   rate = compartment * (k7a * E * P2 - j7a * E_P2)
5. r13: E_P21 => E + T
   rate = compartment * k8 * E_P21
6. r14: E_P2 => E + T
   rate = compartment * k8a * E_P2
7. r15: E_P_1 => T
   rate = compartment * kC1 * E_P_1
8. r16: E_P_2 => T
   rate = compartment * kC2 * E_P_2
9. r2: E_P_1 => E + M
   rate = compartment * k2 * E_P_1
10. r3: M => M1
   rate = compartment * k9 * M
11. r4: E + M1 <=> E_M1
   rate = compartment * (k3 * E * M1 - j3 * E_M1)
12. r5: E + M <=> E_M
   rate = compartment * (k3a * E * M - j3a * E_M)
13. r6: E_M1 => E + T
   rate = compartment * k4 * E_M1
14. r7: E_M => E + T
   rate = compartment * k4a * E_M
15. r8: E + P <=> E_P_2
   rate = compartment * (k5 * E * P - j5 * E_P_2)
16. r9: E_P_2 => E + P2
   rate = compartment * k6 * E_P_2

Parameters
j1 = 33.4; j3 = 1.58e-06; j3a = 0.185; j5 = 21.8; j7 = 4.46e-09; j7a = 2.66e-05; k1 = 91.8; k10 = 7.23e-10; k2 = 82.4; k3 = 38.1; k3a = 151.5; k4 = 38.1
k4a = 209.9; k5 = 5.16; k6 = 32.3; k7 = 6.76e-08; k7a = 4.7; k8 = 0.00599; k8a = 42.6; k9 = 3.12e-08; kC1 = 2.39e-06; kC2 = 0.031

This is lee4 (SBML model, repository ICB-DCM/solverstudy).

Organism: Homo sapiens